Target: FAM13B
Organism: Homo sapiens
Identifier: Q9NYF5
Protein name: Protein FAM13B

Regulation collected from pathway and interaction resources:
AR (Androgen receptor) regulates transcription of FAM13B [HTRIdb; PMID 20610535]
hsa-miR-373-3p targets the mRNA of FAM13B [miRecords; PMID 15685193]
Binding partners, no direction known: YWHAE [SPIKE; PMID 20936779]; YWHAG [SPIKE; PMID 20936779]; YWHAZ [SPIKE; PMID 20936779]

Intercellular roles and location: intracellular